# hsa-miR-6879-3p

Organism: Homo sapiens
Source: miRTarBase
Content: experimentally tested microRNA to target interactions; genes are those of the organism named

Weak evidence from HITS-CLIP, PMID 19536157 (7):
- FADS3 (fatty acid desaturase 3)
- MTF1 (metal regulatory transcription factor 1)
- CERS4 (ceramide synthase 4)
- TUBD1 (tubulin delta 1)
- KCNRG (potassium channel regulator)
- NLN (neurolysin)
- MFSD12 (major facilitator superfamily domain containing 12)

Weak evidence from HITS-CLIP, PMID 22927820 (1):
- ACOT9 (acyl-CoA thioesterase 9)

Weak evidence from HITS-CLIP, PMID 23313552 (3):
- ATG9A (autophagy related 9A)
- LRFN1 (leucine rich repeat and fibronectin type III domain containing 1)
- SLC26A2 (solute carrier family 26 member 2)

Weak evidence from HITS-CLIP, PMID 23706177 (2):
FLG2 SAR1A

Weak evidence from HITS-CLIP, PMID 23824327 (65):
ABCA6, ADCY2, AK1, ALG14, ARL17B, BMERB1, BRMS1L, BTLA, CCDC142, CCR6, CLEC17A, COQ7, CPE, EMCN, FADS6, FBXL2, GARIN1A, HACD4, HLA-E, HOXA9, ICOSLG, IL10RB, JPH2, KAT7, KDELR1,
KIAA0930, MASTL, MDM2, METTL2B, MOCOS, MSX2, MTMR10, NIFK, OPTN, PGBD4, PGBD5, PGPEP1, PIGG, POGLUT3, PXMP4, PYCR3, RTTN, SGO1, SLC16A10, SLC16A5, SLC22A4, SLC35B4, SLC35E1, SLC60A2, STRN3,
TCF15, TDRD1, TIGD6, TMEM250, TRPM7, TRUB2, VPS53, YIPF4, ZNF106, ZNF429, ZNF554, ZNF74, ZNF786, ZNF845, ZYG11B

Weak evidence from HITS-CLIP, PMID 24906430 (6):
ABL2, HEBP2, IDS, POM121L7P, RHBDL2, ZFP14

Weak evidence from HITS-CLIP, PMID 27418678 (11):
- PRRT3 (proline rich transmembrane protein 3)
- LUC7L (LUC7 like)
- ZNF417 (zinc finger protein 417)
- DENND4C (DENN domain containing 4C)
- PIAS2 (protein inhibitor of activated STAT 2)
- PRKAR2A (protein kinase cAMP-dependent type II regulatory subunit alpha)
- SEPTIN14 (septin 14)
- SWSAP1 (SWIM-type zinc finger 7 associated protein 1)
- ABI2 (abl interactor 2)
- HSPA4L (heat shock protein family A (Hsp70) member 4 like)
- POFUT4 (protein O-fucosyltransferase 4)

Weak evidence from HITS-CLIP, PMID 28735896 (1):
- TULP4 (TUB like protein 4)

Weak evidence from PAR-CLIP, PMID 20371350 (4):
MTRNR2L11, TMEM120B, MTRNR2L3, YTHDF3

Weak evidence from PAR-CLIP, PMID 21572407 (4):
- ERC1 (ELKS/RAB6-interacting/CAST family member 1)
- IL20RB (interleukin 20 receptor subunit beta)
- ZBTB8A (zinc finger and BTB domain containing 8A)
- ZNF781 (zinc finger protein 781 (pseudogene))

Weak evidence from PAR-CLIP, PMID 22012620 (8):
LINC02875 IRF2BP2 MTRNR2L7 PLGRKT NRL ARL4C GPR26 SYNGR1

Weak evidence from PAR-CLIP, PMID 22291592 (1):
ATG7

Weak evidence from PAR-CLIP, PMID 23446348 (2):
- RFT1 (RFT1 glycolipid translocator homolog)
- LEAP2 (liver enriched antimicrobial peptide 2)

Weak evidence from PAR-CLIP, PMID 23592263 (4):
ALS2CL POLM REL ZBTB7A

Weak evidence from PAR-CLIP, PMID 26701625 (3):
SPSB1, MAP4, GUK1

Weak evidence from PAR-CLIP, PMID 27292025 (17):
- DBT (dihydrolipoamide branched chain transacylase E2)
- DCAF16 (DDB1 and CUL4 associated factor 16)
- ECE1 (endothelin converting enzyme 1)
- GPR75 (G protein-coupled receptor 75)
- GPSM2 (G protein signaling modulator 2)
- KLHL7 (kelch like family member 7)
- LRP10 (LDL receptor related protein 10)
- MAPKAPK5 (MAPK activated protein kinase 5)
- ORAI2 (ORAI calcium release-activated calcium modulator 2)
- PGCKA1 (PDCD10 and GCKIII kinases associated 1)
- RABGAP1 (RAB GTPase activating protein 1)
- RACGAP1 (Rac GTPase activating protein 1)
- RETSAT (retinol saturase)
- SMYD4 (SET and MYND domain containing 4)
- TFDP2 (transcription factor Dp-2)
- ZNF320 (zinc finger protein 320)
- ZNF34 (zinc finger protein 34)
